Organism: Homo sapiens
Type: enzyme
EC: 2.4.3.6
Location: Golgi apparatus membrane; Single-pass type II membrane protein (Potential)
General function: Involved in sialyltransferase activity
Specific function: Involved in the synthesis of sialyl-paragloboside, a precursor of sialyl-Lewis X determinant. Has a alpha-2,3- sialyltransferase activity toward Gal-beta1,4-GlcNAc structure on glycoproteins and glycolipids. Has a restricted substrate specificity, it utilizes Gal-beta1,4-GlcNAc on glycoproteins, and neolactotetraosylceramide and neolactohexaosylceramide, but not lactotetraosylceramide, lactosylceramide or asialo-GM1
Domains: Glyco_transf_29 (PF00777)

## Associated metabolites
Sialyl-Lewis X; Cytidine monophosphate; Cytidine 5'-monophosphate-N-acetylneuraminic acid

## Gene Ontology
Component: cell part; membrane part; intrinsic to membrane; intrinsic to organelle membrane; intrinsic to golgi membrane; integral to golgi membrane
Function: catalytic activity; sialyltransferase activity; transferase activity, transferring glycosyl groups; transferase activity
Process: protein amino acid glycosylation; protein modification process; macromolecule modification; macromolecule metabolic process; metabolic process

## References
PMID 19159218, PMID 14702039, PMID 15489334, PMID 10206952

Protein: Type 2 lactosamine alpha-2,3-sialyltransferase (gene ST3GAL6, UniProt Q9Y274, HMDBP00773, locus 3q12.1); also called CMP-NeuAc:beta-galactoside alpha-2,3-sialyltransferase VI, ST3Gal VI, ST3GalVI, Sialyltransferase 10